The Mycobacterial Outer Membrane Calcium Channel (CpnT) Family (TC 1.B.164)

Transporter Classification Database family. Class 1: Channels/Pores; subclass 1.B: β-Barrel Porins. 8 transport systems.

1.B.164.1.1  The nutrient outer membrane channel, CpnT, of 846 aas and 1 N=terminal TMS and possibly two more TMSs at about residues 220 and 270. It can be mutated to serve as a Ca2+ channel and promote cell death (D'Elia and Weinrauch 2023).
Example: CpnT of Mycobacterium tuberculosis
Substrates: calcium(2+), nutrient

1.B.164.1.2  Uncharacterized protein of 426 aas with two putative TMSs, one N-terminal and one at residues 250. Only the first domain, the outer membrane channel domain, presumably specific for nutrients, is present, not the toxin domain which is the C-terminal domain of CpnT (TC#1.B.164.1.1).
Example: UP of Nocardia araoensis
Substrates: nutrient

1.B.164.1.3  Uncharacterized protein of 475 aas and 2 or possibly 3 TMSs, one at the N-terminus, one at about residue 220, and possibly a third (with less hydrophobicity) at about residue 270.
Example: UP of Gordonia rubripertincta

1.B.164.1.4  Uncharacterized protein of 475 aas and 2 or 3 TMSs, one at the N-terminus of the protein and one or two are residues 320 - 370.
Example: UP of Streptomyces tanashiensis

1.B.164.1.5  Uncharacterized protein of 1362 aas with 2 strongly hydrophobic putative TMSs between residues 270 and 320, followed by 4 more putative TMSs of much lower hydrophobicity between residues 340 and 430.
Example: UP of Microbacterium sp. GCS4
Substrates: nutrient

1.B.164.1.6  Uncharacterized protein of 496 aas and posibly 2 TMSs + several smaller hydrophobicity peaks that could be TMSs.
Example: UP of Vibrio cholerae

1.B.164.1.7  Uncharacterized protein of 499 aas and 4 putative TMSs between residues 240 and 330.
Example: UP of Aeromicrobium sp. (soil metagenome)

1.B.164.1.8  Colicin D domain-containing protein of 453 aas and 2 TMSs between residues 160 and 320.
Example: UP of Saccharopolyspora erythraea